# Nucleotide excision repair
KEGG reference pathway map03420
Class: Genetic Information Processing > Replication and repair

Nucleotide excision repair (NER) is a mechanism to recognize and repair bulky DNA damage caused by compounds, environmental carcinogens, and exposure to UV-light. In humans hereditary defects in the NER pathway are linked to at least three diseases: xeroderma pigmentosum (XP), Cockayne syndrome (CS), and trichothiodystrophy (TTD). The repair of damaged DNA involves at least 30 polypeptides within two different sub-pathways of NER known as transcription-coupled repair (TCR-NER) and global genome repair (GGR-NER). TCR refers to the expedited repair of lesions located in the actively transcribed strand of genes by RNA polymerase II (RNAP II). In GGR-NER the first step of damage recognition involves XPC-hHR23B complex together with XPE complex (in prokaryotes, uvrAB complex). The following steps of GGR-NER and TCR-NER are similar.

[Orthologs on the map]
* DNA ligase (NAD+) (ligA, ligB, K01972) [EC 6.5.1.2]: E. coli ligA, ligB
* cyclin-dependent kinase 7 (CDK7, K02202) [EC 2.7.11.22, 2.7.11.23]: human CDK7; budding yeast KIN28
* DNA polymerase epsilon subunit 1 (POLE, K02324) [EC 2.7.7.7]: human POLE; budding yeast POL2
* DNA polymerase epsilon subunit 2 (POLE2, K02325) [EC 2.7.7.7]: human POLE2; budding yeast DPB2
* DNA polymerase epsilon subunit 3 (POLE3, K02326) [EC 2.7.7.7]: human POLE3; budding yeast DPB4
* DNA polymerase delta subunit 1 (POLD1, K02327) [EC 2.7.7.7]: human POLD1; budding yeast POL3
* DNA polymerase delta subunit 2 (POLD2, K02328): human POLD2; budding yeast POL31
* DNA polymerase I (polA, K02335) [EC 2.7.7.7]: E. coli polA
* DNA-directed RNA polymerase II subunit RPB1 (RPB1, POLR2A, K03006) [EC 2.7.7.6]: human POLR2A; budding yeast RPO21
* DNA-directed RNA polymerases I, II, and III subunit RPABC5 (RPABC5, RPB10, K03007): human POLR2L; budding yeast RPB10
* DNA-directed RNA polymerase II subunit RPB11 (RPB11, POLR2J, K03008): human POLR2J2, POLR2J, POLR2J3; budding yeast RPB11
* DNA-directed RNA polymerases I, II, and III subunit RPABC4 (RPABC4, RPB12, K03009): human POLR2K; budding yeast RPC10
* DNA-directed RNA polymerase II subunit RPB2 (RPB2, POLR2B, K03010) [EC 2.7.7.6]: human POLR2B; budding yeast RPB2
* DNA-directed RNA polymerase II subunit RPB3 (RPB3, POLR2C, K03011): human POLR2C; budding yeast RPB3
* DNA-directed RNA polymerase II subunit RPB4 (RPB4, POLR2D, K03012): human POLR2D; budding yeast RPB4
* DNA-directed RNA polymerases I, II, and III subunit RPABC1 (RPABC1, RPB5, K03013): human POLR2E; budding yeast RPB5
* DNA-directed RNA polymerases I, II, and III subunit RPABC2 (RPABC2, RPB6, K03014): human POLR2F; budding yeast RPO26
* DNA-directed RNA polymerase II subunit RPB7 (RPB7, POLR2G, K03015): human POLR2G; budding yeast RPB7
* DNA-directed RNA polymerases I, II, and III subunit RPABC3 (RPABC3, RPB8, K03016): human POLR2H; budding yeast RPB8
* DNA-directed RNA polymerase II subunit RPB9 (RPB9, POLR2I, K03017): human POLR2I; budding yeast RPB9
* transcription initiation factor TFIIH subunit 1 (TFIIH1, GTF2H1, K03141): human GTF2H1; budding yeast TFB1
* transcription initiation factor TFIIH subunit 2 (TFIIH2, GTF2H2, K03142): human GTF2H2, GTF2H2C, GTF2H2C_2; budding yeast SSL1
* transcription initiation factor TFIIH subunit 3 (TFIIH3, GTF2H3, K03143): human GTF2H3; budding yeast TFB4
* transcription initiation factor TFIIH subunit 4 (TFIIH4, GTF2H4, K03144): human GTF2H4; budding yeast TFB2
* DNA polymerase delta subunit 3 (POLD3, K03504): human POLD3; budding yeast POL32
* DNA polymerase delta subunit 4 (POLD4, K03505): human POLD4
* DNA polymerase epsilon subunit 4 (POLE4, K03506) [EC 2.7.7.7]: human POLE4; budding yeast DPB3, DLS1
* ATP-dependent DNA helicase UvrD/PcrA/SRS2 (uvrD, pcrA, K03657) [EC 5.6.2.4]: budding yeast SRS2; E. coli uvrD
* excinuclease ABC subunit A (uvrA, K03701): E. coli uvrA
* excinuclease ABC subunit B (uvrB, K03702): E. coli uvrB
* excinuclease ABC subunit C (uvrC, K03703): E. coli uvrC
* transcription-repair coupling factor (superfamily II helicase) (mfd, K03723) [EC 5.6.2.4]: E. coli mfd
* E3 ubiquitin-protein ligase RBX1 (RBX1, ROC1, K03868) [EC 2.3.2.32]: human RBX1; budding yeast HRT1
* proliferating cell nuclear antigen (PCNA, K04802): human PCNA; budding yeast POL30
* cyclin H (CCNH, K06634): human CCNH; budding yeast CCL1
* replication factor A1 (RFA1, RPA1, K07466): human RPA1; budding yeast RFA1
* DNA damage-binding protein 2 (DDB2, K10140): human DDB2
* DNA excision repair protein ERCC-8 (ERCC8, CKN1, K10570): human ERCC8; budding yeast RAD28
* cullin 4 (CUL4, K10609): human CUL4B, CUL4A
* DNA damage-binding protein 1 (DDB1, K10610): human DDB1
* replication factor A2 (RFA2, RPA2, K10739): human RPA2; budding yeast RFA2
* replication factor A3 (RPA3, K10740): human RPA3
* replication factor A4 (RPA4, K10741): human RPA4
* DNA ligase 1 (LIG1, K10747) [EC 6.5.1.1, 6.5.1.6, 6.5.1.7]: human LIG1; budding yeast CDC9
* replication factor C subunit 1 (RFC1, K10754): human RFC1; budding yeast RFC1
* replication factor C subunit 2/4 (RFC2_4, K10755): human RFC2, RFC4; budding yeast RFC2, RFC4
* replication factor C subunit 3/5 (RFC3_5, K10756): human RFC3, RFC5; budding yeast RFC5, RFC3
* xeroderma pigmentosum group C-complementing protein (XPC, K10838): human XPC; budding yeast RAD4
* UV excision repair protein RAD23 (RAD23, HR23, K10839): human RAD23A, RAD23B; budding yeast RAD23
* centrin-2 (CETN2, K10840): human CETN2
* DNA excision repair protein ERCC-6 (ERCC6, CSB, K10841): human ERCC6; budding yeast RAD26
* CDK-activating kinase assembly factor MAT1 (MNAT1, K10842): human MNAT1; budding yeast TFB3
* DNA excision repair protein ERCC-3 (ERCC3, XPB, K10843) [EC 5.6.2.4]: human ERCC3; budding yeast SSL2
* DNA excision repair protein ERCC-2 (ERCC2, XPD, K10844) [EC 5.6.2.3]: human ERCC2; budding yeast RAD3
* TFIIH basal transcription factor complex TTD-A subunit (TTDA, GTF2H5, K10845): human GTF2H5; budding yeast TFB5
* DNA excision repair protein ERCC-5 (ERCC5, XPG, K10846): human BIVM-ERCC5, ERCC5; budding yeast RAD2
* DNA-repair protein complementing XP-A cells (XPA, K10847): human XPA; budding yeast RAD14
* DNA excision repair protein ERCC-4 (ERCC4, XPF, K10848) [EC 3.1.-.-]: human ERCC4; budding yeast RAD1
* DNA excision repair protein ERCC-1 (ERCC1, K10849): human ERCC1; budding yeast RAD10
* DNA-directed RNA polymerase II subunit GRINL1A (POLR2M, GRINL1A, K21987): human POLR2M
* UV-stimulated scaffold protein A (UVSSA, K23720): human UVSSA

[Diseases]
* Cockayne syndrome (H00076)
* Disorders of nucleotide excision repair (H00403)
* Xeroderma pigmentosum (H01428)
* Ataxia-telangiectasia-like syndrome (H02014)
* UV-sensitive syndrome (H02131)
* IMAGE-I syndrome (H02369)
* FILS syndrome (H02370)

[Related pathways]
* RNA polymerase (map03020)
* Ubiquitin mediated proteolysis (map04120)

[Cross-references]
* GO: 0006289

[References]
* Sugasawa K. [Molecular mechanism of mammalian nucleotide excision repair] Tanpakushitsu Kakusan Koso 46:893-901 (2001)
* Nakatsu Y. [Transcription-coupled repair and Cockayne syndrome] Tanpakushitsu Kakusan Koso 46:908-15 (2001)
* Nakagawa N et al. [Structure and function of DNA repair enzyme UvrB from Thermus thermophilus HB8] Tanpakushitsu Kakusan Koso 46:968-75 (2001)
* Kraemer KH et al. Xeroderma pigmentosum, trichothiodystrophy and Cockayne syndrome: a complex genotype-phenotype relationship. Neuroscience 145:1388-96 (2007) doi:10.1016/j.neuroscience.2006.12.020
* Saldivar JS et al. Nucleotide excision repair pathway review I: implications in ovarian cancer and platinum sensitivity. Gynecol Oncol 107:S56-71 (2007) doi:10.1016/j.ygyno.2007.07.043
* Sugasawa K. [DNA repair pathways involving Cul4A ubiquitin ligases] Tanpakushitsu Kakusan Koso 51:1339-44 (2006)
* Ito S et al. [Cross-talk between DNA repair and transcription: molecular mechanism and disorders] Tanpakushitsu Kakusan Koso 52:1823-31 (2007)
* PubMed ids linked to this entry: 11436314, 11436316, 11436323, 16922398, 17276014, 17884153, 18018633
